Regulator: CIC (capicua transcriptional repressor)
Species: Homo sapiens
Database: CollecTRI2
Regulator class: DNA-binding transcription factor
Content: signed links from curated resources and from text mining of abstracts (ExTRI2); counts in brackets are statements of an increase or a decrease

Activated targets (5):
- ACLY (ATP citrate lyase): ExTRI2; PMID 25277207
- CASP1 (caspase 1): ExTRI2; PMID 32015466
- FOLR1 (folate receptor alpha): ExTRI2 (2 up, 0 down); PMID 32820034
- RPS6KA1 (ribosomal protein S6 kinase A1): ExTRI2; PMID 33103082
- SOCS3 (suppressor of cytokine signaling 3): ExTRI2; PMID 32015466

Repressed targets (18):
- NFIA (nuclear factor I A): ExTRI2; PMID 34767259
- MYC (MYC proto-oncogene, bHLH transcription factor): ExTRI2; PMID 29382756
- DUSP6 (dual specificity phosphatase 6): ExTRI2 (1 up, 2 down); PMID 33103082, 34895467
- ETV5 (ETS variant transcription factor 5): ExTRI2, NTNU Curated (2 up, 5 down); PMID 16717057, 28178529, 31323153, 32108163, 28855737, 26017892, 30810242, 31500928 and 3 more
- MMP24 (matrix metallopeptidase 24): ExTRI2 (0 up, 2 down); PMID 27869830, 32043788
- BHLHE41 (basic helix-loop-helix family member e41): ExTRI2; PMID 35172136
- MMP1 (matrix metallopeptidase 1): ExTRI2; PMID 29251790
- MMP9 (matrix metallopeptidase 9): ExTRI2; PMID 22014525
- CCND1 (cyclin D1): ExTRI2; PMID 26017892
- CD44 (CD44 molecule (IN blood group)): ExTRI2; PMID 32108163
- TERT (telomerase reverse transcriptase): ExTRI2; PMID 25314060
- ETV4 (ETS variant transcription factor 4): ExTRI2 (3 up, 13 down); PMID 32042269, 28178529, 32108163, 28985030, 29251790, 28827401, 28404587, 26017892 and 8 more
- EPCAM (epithelial cell adhesion molecule): ExTRI2; PMID 32108163
- ETV1 (ETS variant transcription factor 1): ExTRI2 (0 up, 6 down); PMID 28178529, 16717057, 36383412, 26017892, 28167502, 32029440, 24723486, 32042269
- NOTCH1 (notch receptor 1): ExTRI2; PMID 29382756
- SLC7A11 (solute carrier family 7 member 11): ExTRI2; PMID 36647117
- CCNE1 (cyclin E1): NTNU Curated; PMID 23429853
- VGF (VGF nerve growth factor inducible): ExTRI2 (0 up, 2 down); PMID 32229723

Targets with no sign in the literature, given a positive sign by the database's default rules (15):
- CCND2 (cyclin D2): ExTRI2; PMID 28404587
- CRH (corticotropin releasing hormone): ExTRI2; PMID 28404587
- DUSP4 (dual specificity phosphatase 4): ExTRI2; PMID 34895467, 26017892
- EPHA2 (EPH receptor A2): ExTRI2; PMID 34767259
- ID1 (inhibitor of DNA binding 1): ExTRI2; PMID 34767259
- MAF (MAF bZIP transcription factor): ExTRI2; PMID 28855737
- RFC1 (replication factor C subunit 1): ExTRI2; PMID 32820034
- SLC19A1 (solute carrier family 19 member 1): ExTRI2; PMID 32820034
- SLC46A1 (solute carrier family 46 member 1): ExTRI2; PMID 32820034
- SOX2 (SRY-box transcription factor 2): ExTRI2; PMID 32108163
- SPRED1 (sprouty related EVH1 domain containing 1): ExTRI2; PMID 26017892, 34895467
- SPRY4 (sprouty RTK signaling antagonist 4): ExTRI2; PMID 34895467
- SREBF1 (sterol regulatory element binding transcription factor 1): ExTRI2; PMID 18795892
- WT1 (WT1 transcription factor): ExTRI2; PMID 24723486
- ZIC1 (Zic family zinc finger 1): ExTRI2; PMID 28404587
